ATP + AMP = 2 ADP ( Purine nucleotides and Nucleosides metabolism )
Source: INOH, through Pathway Commons. Organism: Homo sapiens.
Pathway Commons derived these pairs by rule from the database's reactions. Any PMIDs belong to those reactions, and may not test the pair. Where INOH names a whole class, such as kinases, every member is listed, tested or not.

Binary relations derived from the pathway's reactions:
- Each of adenosine 5'-monophosphate, ADP is consumed under control of AK1, AK4; AK2 [PMID 195572, 8843353, 9434148, 11485571]; AK5 [PMID 9434148].
- adenosine 5'-monophosphate is used to produce ADP [PMID 195572, 8843353, 9434148, 11485571].
- ADP is used to produce ATP; adenosine 5'-monophosphate [PMID 195572, 8843353, 8955160, 9434148, 9676430, 11278936 and 1 more].
- Each of AK1, AK4 controls production of ADP, adenosine 5'-monophosphate.
- AK2 controls production of ADP, adenosine 5'-monophosphate [PMID 195572, 8843353, 9434148, 11485571].
- AK5 controls production of ADP, adenosine 5'-monophosphate [PMID 9434148].

Genes (4): AK1, AK2, AK4, AK5
Small molecules (3): ADP; ATP; adenosine 5'-monophosphate